# (5-L-Glutamyl)-L-glutamate
KEGG compound C05282

## Properties
Formula: C10H16N2O7
Exact mass: 276.0958
Mol weight: 276.24

## Cross-references
PubChem: 7669
ChEBI: 28519 73705
PDB-CCD: KSN[PDBj]
J-GLOBAL: J203.335F
